Possible Drosophila melanogaster genes, matched automatically to the figure's text: ca, cry, Cam, inaD

Caption: Graphical representation of CRY/calmodulin interaction mechanisms. (A) Light-independent, CaM-dependent pathway. Inactive CRY binds to CaM, which allows the formation of a ternary complex with INAD. (B) In the presence of light, CRY can bind INAD directly. In the presence of both light and calmodulin, CRY–INAD binding is strengthened, thus consolidating the initial light-induced response.
Paper: One Actor, Multiple Roles: The Performances of Cryptochrome in Drosophila. Milena Damulewicz, et al. Front Physiol. 2020;11:99. PMC7066326, FIGURE 4
Pathway figure: Graphical representation of CRY/calmodulin interaction mechanisms
